L-leucine biosynthesis (MetaCyc pathway; reactions matched in BKMS-react)

1. (2R,3S)-3-isopropylmalate = 2-isopropylmaleate + H2O
   enzyme: 3-isopropylmalate dehydratase (EC 4.2.1.33) [Saccharomyces cerevisiae S288C LEU1; Escherichia coli K-12 leuC, leuD; Arabidopsis thaliana IIL1, SSU2, SSU3, SSU1; Bacillus subtilis subsp. subtilis str. 168 leuC, leuD]; no enzyme assigned
   note: Catalyzes the isomerization between (2R,3S)-3-isopropylmalate and 3-hydroxy-4-methyl-3-carboxypentanoate, via the formation of (2S)-2 isopropylmaleate.; natural substrates
   ids: KEGG R03968,R04001; MetaCyc 3-ISOPROPYLMALISOM-RXN,RXN-8991; SABIO-RK 3704,3736; BRENDA BR413,BR49521,BS1964
2. (2R,3S)-3-isopropylmalate + NAD+ = (2S)-2-isopropyl-3-oxosuccinate + NADH + H+
   enzyme: no enzyme assigned; 3-isopropylmalate dehydrogenase (EC 1.1.1.85) [Saccharomyces cerevisiae S288C LEU2; Escherichia coli K-12 leuB; Arabidopsis thaliana IMDH1, IMDH2, IMDH3; Bacillus subtilis subsp. subtilis str. 168 leuB]
   note: subsequently R01652; natural substrates
   ids: KEGG R04426; MetaCyc 3-ISOPROPYLMALDEHYDROG-RXN; BRENDA BR47597,BS371258,BS373119
3. acetyl-CoA + 3-methyl-2-oxobutanoate + H2O = (2S)-2-isopropylmalate + CoA
   enzyme: 2-isopropylmalate synthase (EC 2.3.3.13) [Saccharomyces cerevisiae S288C LEU4, LEU9; Escherichia coli K-12 leuA; Arabidopsis thaliana IPMS1, IPMS2; Bacillus subtilis subsp. subtilis str. 168 leuA]; methylthioalkylmalate synthase (EC 2.3.3.17) [Arabidopsis thaliana MAM1, MAM2, MAM3]
   note: natural substrates
   ids: KEGG R01213; MetaCyc 2-ISOPROPYLMALATESYN-RXN; SABIO-RK 545; BRENDA BR47381,BS353415,BS375022,BS438748
4. L-leucine + 2-oxoglutarate = 4-methyl-2-oxopentanoate + L-glutamate
   enzyme: aspartate transaminase (EC 2.6.1.1) [Homo sapiens GOT1L1, GOT1, GOT2; Mus musculus Got1l1, Got1, Got2; Saccharomyces cerevisiae S288C AAT2, AAT1; Escherichia coli K-12 aspC; Arabidopsis thaliana ASP1, ASP2, ASP3, ASP4, ASP5, PAT; Bacillus subtilis subsp. subtilis str. 168 aspB, yhdR]; alanine transaminase (EC 2.6.1.2) [Homo sapiens GPT, GPT2; Mus musculus Gpt, Gpt2; Saccharomyces cerevisiae S288C ALT1; Escherichia coli K-12 alaA, alaC; Arabidopsis thaliana ALAAT1, ALAAT2, GGAT1, GGAT2]; 2-aminoadipate transaminase (EC 2.6.1.39) [Homo sapiens AADAT; Mus musculus Aadat; Saccharomyces cerevisiae S288C ARO8]; branched-chain-amino-acid transaminase (EC 2.6.1.42) [Homo sapiens BCAT1, BCAT2; Mus musculus Bcat1, Bcat2; Saccharomyces cerevisiae S288C BAT1, BAT2; Escherichia coli K-12 ilvE; Arabidopsis thaliana BCAT1, BCAT2, BCAT3, BCAT5, BCAT6; Bacillus subtilis subsp. subtilis str. 168 ilvE, ilvK]; tyrosine transaminase (EC 2.6.1.5) [Homo sapiens TAT; Mus musculus Tat; Arabidopsis thaliana ISS1, TAT]; aromatic-amino-acid transaminase (EC 2.6.1.57) [Saccharomyces cerevisiae S288C ARO8, ARO9; Escherichia coli K-12 tyrB]; leucine transaminase (EC 2.6.1.6); 2-aminohexanoate transaminase (EC 2.6.1.67); methionine transaminase (EC 2.6.1.88) [Escherichia coli K-12 ybdL; Arabidopsis thaliana BCAT3, BCAT4, ISS1]; histidinol-phosphate transaminase (EC 2.6.1.9) [Saccharomyces cerevisiae S288C HIS5; Escherichia coli K-12 hisC; Arabidopsis thaliana HISN6A, HISN6B; Bacillus subtilis subsp. subtilis str. 168 hisC]
   note: natural substrates
   ids: KEGG R01090; MetaCyc BRANCHED-CHAINAMINOTRANSFERLEU-RXN; SABIO-RK 1352; BRENDA BR47691
5. (2S)-2-isopropyl-3-oxosuccinate + H+ = 4-methyl-2-oxopentanoate + CO2
   enzyme:  (EC SPONTANEOUS); spontaneous reaction (EC 0.0.0.0); 3-isopropylmalate dehydrogenase (EC 1.1.1.85) [Saccharomyces cerevisiae S288C LEU2; Escherichia coli K-12 leuB; Arabidopsis thaliana IMDH1, IMDH2, IMDH3; Bacillus subtilis subsp. subtilis str. 168 leuB]
   note: spontaneous (following EC 1.1.1.85 or R04426 reaction); natural substrates
   ids: KEGG R01652; MetaCyc RXN-7800; BRENDA BR52894
Gene names in square brackets are Swiss-Prot proteins with that EC number.